beta-D-Gal-(1->4)-alpha-D-GlcNAc-diphospho-ditrans,octacis-undecaprenol (cpd31230) in ModelSEED biochemistry

formula C69H113NO17P2, charge -2, mass 1291.764; SMILES CC(=O)N[C@H]1[C@@H](OP(=O)([O-])OP(=O)([O-])OC/C=C(/C)CC/C=C(/C)CC/C=C(/C)CC/C=C(/C)CC/C=C(/C)CC/C=C(/C)CC/C=C(/C)CC/C=C(/C)CC/C=C(\C)CC/C=C(\C)CCC=C(C)C)O[C@H](CO)[C@@H](O[C@@H]2O[C@H](CO)[C@H](O)[C@H](O)[C@H]2O)[C@@H]1O; InChIKey UUCCUHBMBRNBLG-SHJFEDHZSA-L

Synonyms: 2-acetamido-2-deoxy-4-O-beta-D-galactopyranosyl-1-O-{[({[(2Z,6Z,10Z,14Z,18Z,22Z,26Z,30Z,34E,38E)-3,7,11,15,19,23,27,31,35,39,43-undecamethyltetratetraconta-2,6,10,14,18,22,26,30,34,38,42-undecaen-1-yl]oxy}phosphinato)oxy]phosphinato}-alpha-D-glucopyranose; beta-D-Gal-(1->4)-alpha-D-GlcNAc-di-trans,octa-cis-undecaprenyl diphosphate; beta-D-Gal-(1->4)-alpha-D-GlcNAc-diphospho-ditrans,polycis-undecaprenol(2-)

KEGG C20618; ChEBI 73984

Formed in:
- UDP-galactose + Undecaprenyl diphospho N-acetyl-glucosamine <=> UDP + H+ + beta-D-Gal-(1->4)-alpha-D-GlcNAc-diphospho-ditrans,octacis-undecaprenol (rxn40231, EC 2.4.1.304)
- Undecaprenyl diphospho N-acetyl-glucosamine + UDP-D-galactopyranose <=> UDP + H+ + beta-D-Gal-(1->4)-alpha-D-GlcNAc-diphospho-ditrans,octacis-undecaprenol (rxn50543)